MNXR201833: reaction in the MetaNetX namespace

Reaction: D-arabinose 5-phosphate = D-glyceraldehyde 3-phosphate + glycolaldehyde
Mass and charge balanced.
Compounds:
- D-arabinose 5-phosphate (MNXM1137677; chebi:57693), C5H9O8P, charge -2, SMILES O=C[C@@H](O)[C@H](O)[C@H](O)COP(=O)([O-])[O-]
- D-glyceraldehyde 3-phosphate (MNXM1372045; chebi:59776), C3H5O6P, charge -2, SMILES O=C[C@H](O)COP(=O)([O-])[O-]
- glycolaldehyde (MNXM734590; chebi:17071), C2H4O2, charge 0, SMILES O=CCO

The same reaction in each source database:
- Rhea 73007: D-arabinose 5-phosphate = glycolaldehyde + D-glyceraldehyde 3-phosphate
